One subsystem of Human-GEM, a genome-scale metabolic model of Homo sapiens: 106 reactions and 129 genes.

- ADP + H2O => AMP + H+ + Pi in the cytosol. ADP phosphohydrolase (EC 3.6.1.5, 3.6.1.6), encoded by ENTPD2 or ENTPD1 or ENTPD3 or CANT1 or ENTPD5 or ENTPD8 or ENTPD6. PMID 11278936.
- ATP => cAMP + PPi in the cytosol. ATP diphosphate-lyase (cyclizing (EC 4.6.1.1, 4.6.1.2), encoded by (GUCY1B1 and GUCY1A1) or ADCY2 or ADCY7 or ADCY4 or ADCY3 or ADCY10 or ADCY8 or NPR2 or ADCY9 or ADCY1 or ADCY5 or ADCY6. PMID 10966920, 15659711.
- cAMP + H2O => AMP + H+ in the cytosol. adenosine 3',5'-phosphate 5'-nucleotidohydrolase (EC 3.1.4.17), encoded by PDE4A or PDE8A or PDE6C or PDE4C or PDE10A or PDE8B or PDE4D or PDE1A or PDE1B or PDE11A or PDE6H or PDE3B or PDE1C or PDE7B or PDE3A or PDE4B or PDE6G or PDE2A or PDE7A. PMID 10441464, 11368177, 14604994, 17324123, 3007144.
- 2 ADP <=> AMP + ATP in the cytosol. ATP:AMP phosphotransferase (EC 2.7.4.3), encoded by AK2 or AK6 or AK1 or AK7 or AK3 or AK5 or AK9 or AK4 or AK8 or TAF9. PMID 16798851, 1969292, 211388, 6182143, 6244157.
- 2 ADP <=> AMP + ATP in the mitochondria. ATP:AMP phosphotransferase (EC 2.7.4.3), encoded by AK2 or AK6 or AK1 or AK7 or AK3 or AK5 or AK9 or AK4 or AK8 or TAF9. PMID 16798851, 1969292, 211388, 6182143, 6244157.
- AMP + H2O => adenosine + Pi in the cytosol. adenosine 5'-monophosphate phosphohydrolase (EC 3.1.3.5), encoded by ACP3 or NT5C2 or NT5C1A or NT5C or NT5E or NT5C1B. PMID 1550832.
- adenosine + ATP => ADP + AMP + H+ in the cytosol. ATP:adenosine 5'-phosphotransferase (EC 2.7.1.20), encoded by ADK or DCK. PMID 132087, 3030413, 6315069.
- adenosine + H2O => inosine + NH3 in the cytosol. Adenosine aminohydrolase (EC 3.5.4.4), encoded by ADA2 or ADA. PMID 15016824.
- inosine + Pi <=> hypoxanthine + ribose-1-phosphate in the cytosol. inosine:phosphate alpha-D-ribosyltransferase (EC 2.4.2.1), encoded by PNP. PMID 2301, 37803.
- hypoxanthine + PRPP => IMP + PPi in the cytosol. IMP:diphosphate phospho-D-ribosyltransferase (EC 2.4.2.8), encoded by HPRT1. PMID 16861950.
- FAICAR <=> H2O + IMP in the cytosol. IMP 1,2-hydrolase (decyclizing) (EC 3.5.4.10), encoded by ATIC. PMID 8567683, 9332377.
- H2O + IMP + NAD+ => H+ + NADH + xanthosine-5-phosphate in the cytosol. IMP:NAD+ oxidoreductase (EC 1.1.1.205), encoded by IMPDH1 or IMPDH2. PMID 4371273.
- ATP + glutamine + H2O + xanthosine-5-phosphate => AMP + glutamate + GMP + 2 H+ + PPi in the cytosol. Xanthosine-5'-phosphate:L-glutamine amido-ligase (AMP-forming) (EC 6.3.5.2), encoded by GMPS. PMID 3436958, 6260205, 8089153.
- ADP + GDP <=> ATP + GMP in the cytosol. ATP:GMP phosphotransferase (EC 2.7.4.8), encoded by GUK1. PMID 8663313.
- GMP + H+ + NADPH => IMP + NADP+ + NH3 in the cytosol. inosine-5'-phosphate:NADP+ oxidoreductase (aminating) (EC 1.7.1.7), encoded by GMPR2 or GMPR. PMID 12009299, 12669231.
- aspartate + GTP + IMP => adenylosuccinate + GDP + 2 H+ + Pi in the cytosol. IMP:L-aspartate ligase (GDP-forming) (EC 6.3.4.4), encoded by ADSS2 or ADSS1. PMID 1592113.
- AMP + fumarate <=> adenylosuccinate in the cytosol. N6-(1,2-dicarboxyethyl)AMP AMP-lyase (fumarate-forming) (EC 4.3.2.2), encoded by TNRC6B or ADSL. PMID 1872474.
- H2O + IMP => inosine + Pi in the cytosol. inosine 5'-monophosphate phosphohydrolase (EC 3.1.3.5), encoded by ACP3 or NT5C2 or NT5C1A or NT5C or NT5E or NT5C1B. PMID 11690631, 7999131.
- ATP + inosine => ADP + H+ + IMP in the cytosol. Insosine Kinase, no gene assigned.
- GMP + H2O => guanosine + Pi in the cytosol. guanosine 5'-monophosphate phosphohydrolase (EC 3.1.3.5), encoded by ACP3 or NT5C2 or NT5C1A or NT5C3A or NT5C or NT5E or NT5C3B or NT5C1B. PMID 10899995.
- guanosine + Pi <=> guanine + ribose-1-phosphate in the cytosol. guanosine:phosphate alpha-D-ribosyltransferase (EC 2.4.2.15, 2.4.2.1), encoded by PNP. PMID 2301, 37803.
- guanine + PRPP => GMP + PPi in the cytosol. GMP:diphosphate 5-phospho-alpha-D-ribosyltransferase (EC 2.4.2.8), encoded by HPRT1. PMID 15178494, 17081813, 7402756.
- guanine + H2O => NH3 + xanthine in the cytosol. Guanine aminohydrolase (EC 3.5.4.3), encoded by GDA. PMID 10348987, 14342518, 16742482, 4821397, 4822729, 950009.
- H2O + NAD+ + xanthine => H+ + NADH + urate in the cytosol. xanthine:NAD+ oxidoreductase (EC 1.17.1.4), encoded by XDH. PMID 11246119, 12632927.
- H2O2 + urate <=> alloxan + urea in the cytosol. peroxidase (urate) (EC 1.11.1.7), encoded by PRDX6 or EPX or PXDN or LPO. PMID 10600166.
- H2O + urate radical <=> hydroxide + urate in the cytosol. urate radical hydrolysis to hydroxide, no gene assigned. PMID 8325534.
- ascorbate + urate radical <=> monodehydroascorbate + urate in the cytosol. ascorbate to monodehydroascorbate conversion, no gene assigned. PMID 8325534.
- H2O + urate radical <=> hydroxyl radical + urate in the cytosol. urate radical hydrolysis to hydroxyl radical, no gene assigned.
- urate => H+ + urate radical in the cytosol. glutathione transferase (urate) (EC 2.5.1.18), no gene assigned. PMID 8325534.
- H2O + O2 + xanthine => H2O2 + urate in the cytosol. Xanthine:oxygen oxidoreductase (EC 1.17.3.2), encoded by XDH. PMID 16087479, 1643670, 16756494, 18600557, 8343533.
- Pi + xanthosine <=> ribose-1-phosphate + xanthine in the cytosol. xanthosine:orthophosphate ribosyltransferase (EC 2.4.2.1), encoded by PNP. PMID 2301, 37803.
- PRPP + xanthine => PPi + xanthosine-5-phosphate in the cytosol. XMP:pyrophosphate phosphoribosyltransferase (EC 2.4.2.22), encoded by HPRT1.
- ATP + NH3 + xanthosine-5-phosphate => AMP + GMP + H+ + PPi in the cytosol. Xanthosine-5'-phosphate:ammonia ligase (AMP-forming) (EC 6.3.5.2), encoded by GMPS. PMID 6260205, 6698284, 7559506, 7706277, 8089153.
- H2O + xanthosine-5-phosphate => Pi + xanthosine in the cytosol. xanthosine 5'-phosphate phosphohydrolase (EC 3.1.3.5), encoded by ACP3 or NT5C2 or NT5C1A or NT5C3A or NT5E or NT5C3B or NT5C1B. PMID 11690631, 17405878, 6284244, 7999131.
- 2-deoxy-D-ribose-1-phosphate + guanine <=> deoxyguanosine + Pi in the cytosol. Deoxyguanosine:orthophosphate ribosyltransferase (EC 2.4.2.1, 2.4.2.4), encoded by PNP. PMID 2301, 37803.
- ATP + deoxyguanosine => ADP + dGMP + H+ in the cytosol. ATP:deoxyguanosine 5'-phosphotransferase (EC 2.7.1.113), encoded by DGUOK. PMID 15748706.
- dGMP + H2O => deoxyguanosine + Pi in the cytosol. 2'-deoxyguanosine 5'-monophosphate phosphohydrolase (EC 3.1.3.5), encoded by ACP3 or NT5C2 or NT5C1A or NT5C3A or NT5C or NT5E or NT5C3B or NT5C1B. PMID 11690631, 17405878, 6284244, 7999131.
- ADP + dGDP <=> ATP + dGMP in the cytosol. ATP:dGMP phosphotransferase (EC 2.7.4.8), encoded by GUK1. PMID 164875, 211390, 3024975, 4307347, 5552394.
- H2O + hypoxanthine + NAD+ => H+ + NADH + xanthine in the cytosol. hypoxanthine:NAD+ oxidoreductase (EC 1.17.1.4), encoded by XDH. PMID 2713424, 8248161.
- H2O + hypoxanthine + O2 => H2O2 + xanthine in the cytosol. Hypoxanthine:oxygen oxidoreductase (EC 1.17.3.2), encoded by XDH. PMID 11993848, 1643670, 3010873, 8343533.
- 2-deoxy-D-ribose-1-phosphate + hypoxanthine <=> deoxyinosine + Pi in the cytosol. Deoxyinosine:orthophosphate ribosyltransferase (EC 2.4.2.1, 2.4.2.4), encoded by PNP. PMID 2301, 37803.
- adenosine + GTP => AMP + GDP + H+ in the cytosol. Adenosine Kinase, no gene assigned. PMID 16816105, 17403938.
- adenosine + dGTP => AMP + dGDP + H+ in the cytosol. Adenosine Kinase, no gene assigned. PMID 16816105, 17403938.
- dGDP + H+ + PEP => dGTP + pyruvate in the cytosol. dGTP:pyruvate 2-O-phosphotransferase (EC 2.7.1.40), encoded by PKM or PKLR. PMID 1009117, 7154942.
- ADP + dGTP <=> ATP + dGDP in the cytosol. ATP:dGDP phosphotransferase (EC 2.7.4.6), encoded by NME3 or NME4 or NME7 or NME6 or NME1 or NME2. PMID 11768308, 2546816, 2832402.
- AMP + H2O => adenosine + Pi in the extracellular. adenosine 5'-monophosphate phosphohydrolase (EC 3.1.3.5), encoded by ACP3 or NT5C2 or NT5C1A or NT5C or NT5E or NT5C3B or NT5C1B or NT5M. PMID 1550832.
- adenosine + H2O => inosine + NH3 in the extracellular. Adenosine aminohydrolase (EC 3.5.4.4), encoded by ADA2 or ADA. PMID 15016824.
- AMP + H2O => adenosine + Pi in the mitochondria. adenosine 5'-monophosphate phosphohydrolase (EC 3.1.3.5), encoded by ACP3 or NT5C2 or NT5C1A or NT5E or NT5C3B or NT5C1B. PMID 1550832.
- GTP => cGMP + PPi in the cytosol. GTP diphosphate-lyase (cyclizing (EC 4.6.1.1, 4.6.1.2), encoded by (GUCY1B1 and GUCY1A1) or GUCY2C or ADCY2 or GUCY2F or ADCY7 or GUCY2D or ADCY3 or ADCY10 or GUCY1A2 or ADCY8 or NPR2 or NPR1. PMID 11952099.
- cGMP + H2O => GMP + H+ in the cytosol. Guanosine 3',5'-cyclic phosphate 5'-nucleotidohydrolase (EC 3.1.4.17, 3.1.4.35), encoded by PDE8A or PDE6C or PDE10A or PDE8B or PDE4D or PDE1A or PDE1B or PDE11A or PDE6A or PDE6B or PDE5A or PDE6H or PDE3B or PDE1C or PDE9A or PDE7B or PDE3A or PDE6G or PDE2A. PMID 14604994.
- AMP + H2O => IMP + NH3 in the cytosol. AMP aminohydrolase (EC 3.5.4.17, 3.5.4.6), encoded by AMPD2 or AMPD1 or AMPD3. PMID 12482028, 7034783.
- adenine + PRPP => AMP + PPi in the cytosol. AMP:diphosphate phospho-D-ribosyltransferase (EC 2.4.2.7), encoded by APRT. PMID 6778226, 692402.
- adenine + PRPP => AMP + PPi in the extracellular. AMP:diphosphate phospho-D-ribosyltransferase (EC 2.4.2.7), encoded by APRT. PMID 6778226, 692402.
- GDP + H2O => GMP + H+ + Pi in the extracellular. GDP phosphohydrolase (EC 3.6.1.5, 3.6.1.6, 3.6.1.42), encoded by ENTPD2 or ENTPD1 or ENTPD3 or CANT1 or ENTPD5 or ENTPD8 or ENTPD4 or ENTPD6. PMID 8529670.
- GMP + H2O => guanosine + Pi in the extracellular. guanosine 5'-monophosphate phosphohydrolase (EC 3.1.3.5), encoded by ACP3 or NT5C2 or NT5C1A or NT5C3A or NT5E or NT5C3B or NT5C1B or NT5M. PMID 10899995.
- ADP + GDP <=> ATP + GMP in the mitochondria. ATP:GMP phosphotransferase (EC 2.7.4.8), encoded by GUK1. PMID 8663313.
- ADP + GMP + H+ => ATP + guanosine in the mitochondria. ATP:guanosine 5'-phosphotransferase (EC 2.7.1.73), no gene assigned.
- GTP + H2O => GMP + H+ + PPi in the cytosol. GTP diphosphohydrolase (diphosphate-forming) (EC 3.6.1.9, 3.6.1.8), no gene assigned. PMID 11278832, 4310599.
- GDP + H+ + PEP => GTP + pyruvate in the cytosol. GTP:pyruvate 2-O-phosphotransferase (EC 2.7.1.40), encoded by PKM or PKLR. PMID 1009117, 7154942.
- H2O + ITP => H+ + IDP + Pi in the extracellular. ITP phosphohydrolase (EC 3.6.1.5), encoded by ENTPD1 or ENTPD3 or ENTPD8. PMID 15652174, 16752921, 17095758.
- glutamine + H2O + PRPP => 5-phosphoribosylamine + glutamate + PPi in the cytosol. phosphoribosyl pyrophosphate amidotransferase (glutamine) (EC 2.4.2.14), encoded by PPAT. PMID 447621, 8380692.
- 5-phosphoribosylamine + ATP + glycine => ADP + GAR + H+ + Pi in the cytosol. 5-Phospho-D-ribosylamine:glycine ligase (ADP-forming) (EC 6.3.4.13), encoded by GART. PMID 8299947.
- glucose + ITP => glucose-6-phosphate + H+ + IDP in the cytosol. ITP:D-glucose 6-phosphotransferase (EC 2.7.1.1), encoded by HKDC1 or HK1 or HK2 or HK3. PMID 16906315, 7061426, 7150652, 8717435.
- ADP + ITP <=> ATP + IDP in the cytosol. ATP:IDP phosphotransferase (EC 2.7.4.6), encoded by NME3 or NME4 or NME6 or NME1 or NME2. PMID 11768308.
- fructose + ITP => fructose-6-phosphate + H+ + IDP in the cytosol. ITP:D-fructose 6-phosphotransferase (EC 2.7.1.1), encoded by HKDC1 or HK1 or HK2 or HK3. PMID 16906315, 7061426, 7150652, 8717435.
- ITP + mannose => H+ + IDP + mannose-6-phosphate in the cytosol. ITP:D-mannose 6-phosphotransferase (EC 2.7.1.1), encoded by HKDC1 or HK1 or HK2 or HK3. PMID 16906315, 7061426, 7150652, 8717435.
- glucosamine + ITP => glucosamine-6-phosphate + H+ + IDP in the cytosol. ITP:D-glucosamine 6-phosphotransferase (EC 2.7.1.1), encoded by HK1 or HK2. PMID 16906315, 7061426, 7150652, 8717435.
- ATP + thioredoxin => dATP + H2O + oxidized thioredoxin in the cytosol. 2'-deoxyadenosine 5'-triphosphate:oxydized-thioredoxin 2'-oxidoreductase (EC 1.17.4.1), encoded by (RRM2B and TXN2 and RRM1 and RRM2) or (RRM2B and TXN and RRM1 and RRM2). PMID 6121703, 8074691.
- dATP + glucose => dADP + glucose-6-phosphate + H+ in the cytosol. dATP:D-glucose 6-phosphotransferase (EC 2.7.1.1), encoded by HKDC1 or HK1 or HK2 or HK3. PMID 16906315, 7061426, 7150652, 8717435.
- dADP + H+ + PEP => dATP + pyruvate in the cytosol. dATP:pyruvate 2-O-phosphotransferase (EC 2.7.1.40), encoded by PKM or PKLR. PMID 1009117, 7154942.
- dATP + fructose => dADP + fructose-6-phosphate + H+ in the cytosol. dATP:D-fructose 6-phosphotransferase (EC 2.7.1.1), encoded by HKDC1 or HK1 or HK2 or HK3. PMID 16906315, 7061426, 7150652, 8717435.
- ADP + dADP <=> ATP + dAMP in the cytosol. ATP:dAMP phosphotransferase (EC 2.7.4.11, 2.7.4.3), encoded by AK2 or AK6 or AK1 or AK7 or AK3 or AK5 or AK9 or AK4 or AK8 or ACAD9. PMID 11768308.
- dAMP + H2O => deoxyadenosine + Pi in the cytosol. 2'-deoxyadenosine 5'-monophosphate phosphohydrolase (EC 3.1.3.5), encoded by ACP3 or NT5C2 or NT5C1A or NT5E or NT5C3B or NT5C1B or NT5M. PMID 11690631, 17405878, 6284244, 7999131.
- deoxyadenosine + H2O => deoxyinosine + NH3 in the cytosol. deoxyadenosine aminohydrolase (EC 3.5.4.4), encoded by ADA2 or ADA. PMID 12381379, 4625871, 9388.
- 2-deoxy-D-ribose-1-phosphate + adenine <=> deoxyadenosine + Pi in the cytosol. Deoxyadenosine:orthophosphate ribosyltransferase (EC 2.4.2.1, 2.4.2.4), encoded by PNP. PMID 2301, 37803.
- ADP + dATP <=> ATP + dADP in the cytosol. ATP:dADP phosphotransferase (EC 2.7.4.6), encoded by NME3 or NME4 or NME6 or NME1 or NME2. PMID 11768308.
- dATP + mannose => dADP + H+ + mannose-6-phosphate in the cytosol. dATP:D-mannose 6-phosphotransferase (EC 2.7.1.1), encoded by HKDC1 or HK1 or HK2 or HK3. PMID 16906315, 7061426, 7150652, 8717435.
- dATP + glucosamine => dADP + glucosamine-6-phosphate + H+ in the cytosol. dATP:D-glucosamine 6-phosphotransferase (EC 2.7.1.1), encoded by HKDC1 or HK1 or HK2. PMID 16906315, 7061426, 7150652, 8717435.
- ADP + thioredoxin => dADP + H2O + oxidized thioredoxin in the cytosol. 2'-deoxyadenosine 5'-diphosphate:oxidized-thioredoxin 2'-oxidoreductase (EC 1.17.4.1), encoded by (RRM2B and TXN2 and RRM1 and RRM2) or (RRM2B and TXN and RRM1 and RRM2). PMID 6121703, 8074691.
- GTP + thioredoxin => dGTP + H2O + oxidized thioredoxin in the cytosol. 2'-deoxyguanosine 5'-triphosphate:oxydized-thioredoxin 2'-oxidoreductase (EC 1.17.4.1), encoded by (RRM2B and TXN2 and RRM1 and RRM2) or (RRM2B and TXN and RRM1 and RRM2). PMID 6121703, 8074691.
- GDP + thioredoxin => dGDP + H2O + oxidized thioredoxin in the cytosol. 2'-deoxyguanosine 5'-diphosphate:oxidized-thioredoxin 2'-oxidoreductase (EC 1.17.4.1), encoded by (RRM2B and TXN2 and RRM1 and RRM2) or (RRM2B and TXN and RRM1 and RRM2). PMID 6121703, 8074691.
- CTP + thioredoxin => dCTP + H2O + oxidized thioredoxin in the cytosol. 2'-deoxyuridine 5'-triphosphate:oxydized-thioredoxin 2'-oxidoreductase (EC 1.17.4.1), encoded by (RRM2B and TXN2 and RRM1 and RRM2) or (RRM2B and TXN and RRM1 and RRM2). PMID 6121703, 8074691.
- thioredoxin + UTP => dUTP + H2O + oxidized thioredoxin in the cytosol. 2'-deoxyuridine 5'-triphosphate:oxydized-thioredoxin 2'-oxidoreductase (EC 1.17.4.1), encoded by (RRM2B and TXN2 and RRM1 and RRM2) or (RRM2B and TXN and RRM1 and RRM2). PMID 6121703, 8074691.
- CDP + thioredoxin => dCDP + H2O + oxidized thioredoxin in the cytosol. 2'-deoxycytidine diphosphate:oxidized-thioredoxin 2'-oxidoreductase (EC 1.17.4.1), encoded by (RRM2B and TXN2 and RRM1 and RRM2) or (RRM2B and TXN and RRM1 and RRM2). PMID 6121703, 8074691.
- thioredoxin + UDP => dUDP + H2O + oxidized thioredoxin in the cytosol. 2'-deoxyuridine 5'-diphosphate:oxidized-thioredoxin 2'-oxidoreductase (EC 1.17.4.1), encoded by (RRM2B and TXN2 and RRM1 and RRM2) or (RRM2B and TXN and RRM1 and RRM2). PMID 6121703, 8074691.
- 5-phosphoribosyl-4-carboxy-5-aminoimidazole + H+ <=> AIR + CO2 in the cytosol. 1-(5-phospho-D-ribosyl)-5-amino-4-imidazolecarboxylate carboxy-lyase (EC 4.1.1.21), encoded by PAICS. PMID 4772278.
- ATP + glutamine + H2O + N-formyl-GAR => 5-phosphoribosylformylglycinamidine + ADP + glutamate + H+ + Pi in the cytosol. 5'-Phosphoribosylformylglycinamide:L-glutamine amido-ligase (ADP-forming) (EC 6.3.5.3), encoded by PFAS. PMID 6722784.
- 5-phosphoribosylformylglycinamidine + ATP => ADP + AIR + 2 H+ + Pi in the cytosol. 2-(Formamido)-N1-(5-phosphoribosyl)acetamidine cyclo-ligase (ADP-forming) (EC 6.3.3.1), encoded by GART. PMID 4084560.
- 5-phosphoribosyl-4-carboxy-5-aminoimidazole + aspartate + ATP => ADP + H+ + Pi + SAICAR in the cytosol. 1-(5-Phosphoribosyl)-5-amino-4-carboxyimidazole:L-aspartate ligase (ADP-forming) (EC 6.3.2.6), encoded by PAICS. PMID 17224163.
- AICAR + fumarate <=> SAICAR in the cytosol. 1-(5'-Phosphoribosyl)-5-amino-4-(N-succinocarboxamide)-imidazole AMP-lyase (EC 4.3.2.2), encoded by ADSL. PMID 1872474.
- 10-formyl-THF + AICAR <=> FAICAR + THF in the cytosol. phosphoribosylaminoimidazolecarboxamide formyltransferase (AICAR) (EC 2.1.2.3), encoded by ATIC. PMID 11381136.
- GTP + uridine => GDP + H+ + UMP in the cytosol. GTP:uridine 5'-phosphotransferase (EC 2.7.1.48), encoded by UCK1 or UCK2 or UCKL1.
- allantoate + H2O => urea + ureidoglycolate in the cytosol. Allantoate amidinohydrolase (EC 3.5.3.4), encoded by ALLC.
- H2O2 + urate <=> alloxan + urea in the extracellular. peroxidase (urate) (EC 1.11.1.7), encoded by EPX or PXDN or LPO. PMID 10600166.
- ADP-ribose + H2O => AMP + 2 H+ + ribose-5-phosphate in the cytosol. ADP-ribose ribophosphohydrolase (EC 3.6.1.13, 3.6.1.53), encoded by NUDT5 or ADPRM or NUDT9.
- FAD + H2O + hypoxanthine => FADH2 + xanthine in the peroxisome. Hypoxanthine:oxygen oxidoreductase (EC 1.17.3.2), encoded by XDH.
- H2O + NAD+ + xanthine => H+ + NADH + urate in the peroxisome. xanthine:NAD+ oxidoreductase (EC 1.17.1.4), encoded by XDH. PMID 11246119, 12632927.
- FAD + H2O + xanthine => FADH2 + urate in the peroxisome. Xanthine:oxygen oxidoreductase (EC 1.17.3.2), encoded by XDH. PMID 16087479, 1643670, 16756494, 18600557, 8343533.
- adenine + H2O => hypoxanthine + NH3 in the cytosol. Adenine aminohydrolase, no gene assigned.
- ADP + GTP <=> ATP + GDP in the cytosol. ATP:GDP phosphotransferase (EC 2.7.4.6), encoded by NME3 or NME4 or NME7 or NME6 or NME1 or NME2. PMID 11768308.
- ADP + GTP <=> ATP + GDP in the mitochondria. ATP:GDP phosphotransferase (EC 2.7.4.6), encoded by NME3 or NME4 or NME7 or NME6 or NME1 or NME2. PMID 11768308.
- ADP + dATP => ATP + dADP in the mitochondria. ATP:dADP phosphotransferase (EC 2.7.4.6), encoded by NME3 or NME4 or NME7 or NME6 or NME1 or NME2. PMID 11768308.
- ADP + dGTP => ATP + dGDP in the mitochondria. ATP:dGDP phosphotransferase (EC 2.7.4.6), encoded by NME3 or NME4 or NME7 or NME6 or NME1 or NME2. PMID 11768308, 2546816, 2832402.
- H2O + 3-Adenosine Monophosphate => adenosine + Pi in the lysosome. 3'-Nucleotidase (AMP), Lysosomal (EC 3.1.3.2), encoded by ACP3 or ACP5 or ACP2.
- H2O2 + urate <=> alloxan + urea in the nucleus. Peroxidase (EC 1.11.1.7), encoded by MPO. PMID 10600166.
- H+ + 5-Hydroxy-2-oxo-4-ureido-2,5-dihydro-1H-imidazole-5-carboxylate => allantoin + CO2 in the cytosol. ureidoimidazoline (2-oxo-4-hydroxy-4-carboxy-5-) decarboxylase (EC 4.1.1.97), encoded by URAD. PMID 16462750.

Subsystem: Purine metabolism